# C1b-C2b:*-*:C1d+C6a-C2c+C6a; C1d-C2c:O1a-*:C1b+C1c+C6a-C2b+C1c+C6a
KEGG reaction class RC01041 (atom-type changes at the reaction centre, the different atoms and the matched atoms)

## Substrate-product pairs
alpha-Isopropylmalate / 2-Isopropylmaleate

## Reactions
alpha-Isopropylmalate <=> 2-Isopropylmaleate + H2O (R03968)

## Pathways
Valine, leucine and isoleucine biosynthesis (rn00290)
Biosynthesis of secondary metabolites (rn01110)
2-Oxocarboxylic acid metabolism (rn01210)

## Orthologs
3-isopropylmalate dehydratase [EC:4.2.1.33] (K01702)
3-isopropylmalate/(R)-2-methylmalate dehydratase large subunit [EC:4.2.1.33 4.2.1.35] (K01703)
3-isopropylmalate/(R)-2-methylmalate dehydratase small subunit [EC:4.2.1.33 4.2.1.35] (K01704)
3-isopropylmalate/methylthioalkylmalate dehydratase small subunit [EC:4.2.1.33 4.2.1.170] (K21359)
